# 2-Oxopimelate
KEGG compound C16588
Also called: alpha-Ketopimelate; 2-Oxoheptanedionic acid

## Properties
* Formula: C7H10O5
* Exact mass: 174.0528
* Mol weight: 174.15

## Reactions
* (-)-threo-Iso(homo)2-citrate + NAD+ <=> 2-Oxopimelate + CO2 + NADH + H+ (R08214, EC 1.1.1.-)
* 2-Oxopimelate + Acetyl-CoA + H2O <=> (R)-(Homo)3-citrate + CoA (R08332, EC 2.3.3.-)

## Pathways
* Methane metabolism (map00680)
* Metabolic pathways (map01100)
* Microbial metabolism in diverse environments (map01120)
* 2-Oxocarboxylic acid metabolism (map01210)
* Biosynthesis of cofactors (map01240)

## Modules
* 2-Oxocarboxylic acid chain extension, 2-oxoglutarate => 2-oxoadipate => 2-oxopimelate => 2-oxosuberate (M00608)

## Classification
* Compounds with biological roles > Organic acids > Carboxylic acids > 2-Oxocarboxylic acids

## Cross-references
* PubChem: 51090915
* ChEBI: 72700 72701
* KNApSAcK: C00000771
* PDB-CCD: 6GT[PDBj]
* NIKKAJI: J318.156A
